Compound: N-Aminoacyl-L-histidine
KEGG compound C03095

[Properties]
* Formula: C7H8N3O3R

[Cross-references]
* PubChem: 5993
